thiamine diphosphate salvage I

Source: MetaCyc pathway diagram

Identifier: PWY-6896

Processes:
1. ATP + thiamine => ADP + H+ + thiamine phosphate
   catalysed by: ThiK (needs or is activated by Mg2+, K+, ammonium)
2. ATP + thiamine phosphate => thiamine diphosphate + ADP
   catalysed by: ThiL (needs or is activated by K+, Mg2+, Rb+, ammonium) (inhibited by EDTA, p-chloromercuribenzoate, N-ethylmaleimide, ADP, diphosphate, pyrithiamine phosphate, AMP); ThiL
